Enzyme class EC 1.6.4.-: Oxidoreductases > Acting on NADH or NADPH > With a disulfide as acceptor

Members:

- EC 1.6.4.1: Transferred entry: 1.8.1.6 (cystine reductase)
- EC 1.6.4.2: Transferred entry: 1.8.1.7 (glutathione-disulfide reductase)
- EC 1.6.4.3: Transferred entry: 1.8.1.4 (dihydrolipoyl dehydrogenase)
- EC 1.6.4.4: Transferred entry: 1.8.1.8 (protein-disulfide reductase)
- EC 1.6.4.5: Transferred entry: 1.8.1.9 (thioredoxin-disulfide reductase (NADPH))
- EC 1.6.4.6: Transferred entry: 1.8.1.10 (CoA-glutathione reductase)
- EC 1.6.4.7: Transferred entry: 1.8.1.11 (asparagusate reductase)
- EC 1.6.4.8: Transferred entry: 1.8.1.12 (trypanothione-disulfide reductase)
- EC 1.6.4.9: Transferred entry: 1.8.1.13 (bis-gamma-glutamylcystine reductase)
- EC 1.6.4.10: Transferred entry: 1.8.1.14 (CoA-disulfide reductase)
